Quercetin
Sus scrofa, Comparative Toxicogenomics Database, MeSH D011794

Quercetin results in decreased activity of protein:
- CYP1A1 (PMID 12970578)

Interactions in context:
- Quercetin inhibits the reaction [Copper Sulfate results in decreased expression of ABCB10 mRNA] (PMID 39151877)
- Quercetin inhibits the reaction [Copper Sulfate results in decreased expression of ACSS1 mRNA] (PMID 39151877)
- Quercetin affects the reaction [Copper Sulfate results in decreased expression of ACSS3 mRNA] (PMID 39151877)
- Quercetin inhibits the reaction [3,4,3',4'-tetrachlorobiphenyl affects the localization of and results in increased activity of AHR protein] (PMID 12970578)
- Quercetin inhibits the reaction [Copper Sulfate results in increased expression of AK4 mRNA] (PMID 39151877)
- Quercetin affects the reaction [Copper Sulfate affects the expression of ASPM mRNA] (PMID 39151877)
- Quercetin inhibits the reaction [Copper Sulfate results in increased expression of ATF1 mRNA] (PMID 39151877)
- Quercetin inhibits the reaction [[Antimycin A co-treated with Deoxyglucose] results in increased expression of BAX protein] (PMID 25087994)
- Quercetin inhibits the reaction [Copper Sulfate results in increased expression of BNIP3 mRNA] (PMID 39151877)
- [Quercetin co-treated with Copper Sulfate] results in increased expression of BUB1 mRNA (PMID 39151877)
- Quercetin inhibits the reaction [Copper Sulfate results in decreased expression of CASP1 mRNA] (PMID 39151877)
- Quercetin inhibits the reaction [Copper Sulfate results in increased expression of CASP3 protein] (PMID 39151877)
- Quercetin inhibits the reaction [3,4,3',4'-tetrachlorobiphenyl results in increased expression of and results in increased phosphorylation of CAV1 protein] (PMID 19608276)
- Quercetin inhibits the reaction [Copper Sulfate results in decreased expression of CNR1 mRNA] (PMID 39151877)
- Quercetin inhibits the reaction [Copper Sulfate results in increased expression of COX6B2 mRNA] (PMID 39151877)
- Quercetin inhibits the reaction [Copper Sulfate results in decreased expression of CPT1B mRNA] (PMID 39151877)
- Quercetin inhibits the reaction [3,4,3',4'-tetrachlorobiphenyl results in increased activity of CYP1A1 protein] (PMID 12970578)
- Quercetin inhibits the reaction [3,4,3',4'-tetrachlorobiphenyl results in increased expression of CYP1A1 mRNA] (PMID 12970578, 19608276)
- Quercetin inhibits the reaction [3,4,3',4'-tetrachlorobiphenyl results in increased expression of CYP1A1 protein] (PMID 19608276)
- Quercetin inhibits the reaction [3,4,5,3',4'-pentachlorobiphenyl results in increased expression of CYP1A1 protein] (PMID 19608276)
- Quercetin inhibits the reaction [Copper Sulfate results in decreased expression of CYP1B1 mRNA] (PMID 39151877)
- Quercetin affects the reaction [Copper Sulfate results in decreased expression of DAO mRNA] (PMID 39151877)
- Quercetin inhibits the reaction [Copper Sulfate results in decreased expression of DMPK mRNA] (PMID 39151877)
- Quercetin inhibits the reaction [Copper Sulfate results in decreased expression of DUOX2 mRNA] (PMID 39151877)
- Quercetin inhibits the reaction [Copper Sulfate results in decreased expression of EDNRA mRNA] (PMID 39151877)
- Quercetin inhibits the reaction [Copper Sulfate results in decreased expression of ERBB4 mRNA] (PMID 39151877)
- Quercetin inhibits the reaction [Copper Sulfate results in increased expression of ERO1A mRNA] (PMID 39151877)
- Quercetin inhibits the reaction [Copper Sulfate results in increased expression of FASTKD5 mRNA] (PMID 39151877)
- Quercetin inhibits the reaction [Copper Sulfate results in increased expression of GARS1 mRNA] (PMID 39151877)
- Quercetin inhibits the reaction [Copper Sulfate results in increased expression of GCLC mRNA] (PMID 39151877)
- Quercetin inhibits the reaction [Copper Sulfate results in increased expression of GCLM mRNA] (PMID 39151877)
- Quercetin inhibits the reaction [Copper Sulfate results in increased expression of GSR mRNA] (PMID 39151877)
- Quercetin inhibits the reaction [Copper Sulfate results in increased expression of HK2 mRNA] (PMID 39151877)
- Quercetin inhibits the reaction [Copper Sulfate results in decreased expression of HKDC1 mRNA] (PMID 39151877)
- Quercetin affects the reaction [Copper Sulfate results in decreased expression of HSD3B1 mRNA] (PMID 39151877)
- Quercetin inhibits the reaction [Copper Sulfate results in increased expression of HSPA8 mRNA] (PMID 39151877)
- Quercetin inhibits the reaction [Linoleic Acid results in increased expression of IL6 mRNA] (PMID 15051824)
- Quercetin inhibits the reaction [Copper Sulfate results in increased expression of KDR mRNA] (PMID 39151877)
- [Quercetin co-treated with Copper Sulfate] results in increased expression of KIF11 mRNA (PMID 39151877)
- Quercetin inhibits the reaction [Copper Sulfate results in decreased expression of LPIN1 mRNA] (PMID 39151877)
- Quercetin inhibits the reaction [Copper Sulfate results in increased expression of MAP3K5 mRNA] (PMID 39151877)
- Quercetin inhibits the reaction [Copper Sulfate results in decreased expression of MGARP mRNA] (PMID 39151877)
- Quercetin affects the reaction [Copper Sulfate affects the expression of MKI67 mRNA] (PMID 39151877)
- Quercetin inhibits the reaction [Copper Sulfate results in increased expression of MLLT11 mRNA] (PMID 39151877)
- Quercetin inhibits the reaction [Copper Sulfate results in decreased expression of MLYCD mRNA] (PMID 39151877)
- Quercetin inhibits the reaction [Copper Sulfate results in decreased expression of MTCP1 mRNA] (PMID 39151877)
- Quercetin promotes the reaction [[Antimycin A co-treated with Deoxyglucose] results in decreased phosphorylation of MTOR protein] (PMID 25087994)
- Quercetin inhibits the reaction [Copper Sulfate results in decreased expression of NAT8L mRNA] (PMID 39151877)
- Quercetin inhibits the reaction [lipopolysaccharide, Escherichia coli O111 B4 results in increased expression of NOS2 protein] (PMID 21375526)
- [Quercetin co-treated with Copper Sulfate] results in increased expression of NQO1 mRNA (PMID 39151877)
- Quercetin inhibits the reaction [Copper Sulfate results in increased expression of NQO1 mRNA] (PMID 39151877)
- Quercetin inhibits the reaction [Copper Sulfate results in decreased expression of PDK4 mRNA] (PMID 39151877)
- Quercetin inhibits the reaction [lipopolysaccharide, Escherichia coli O111 B4 results in increased expression of PECAM1 protein] (PMID 21375526)
- Quercetin inhibits the reaction [Copper Sulfate results in decreased expression of PIF1 mRNA] (PMID 39151877)
- Quercetin inhibits the reaction [Copper Sulfate results in decreased expression of PLN mRNA] (PMID 39151877)
- Quercetin inhibits the reaction [Copper Sulfate results in increased expression of PMAIP1 mRNA] (PMID 39151877)
- Quercetin inhibits the reaction [Linoleic Acid results in increased activity of PPARG protein] (PMID 15051824)
- Quercetin inhibits the reaction [Copper Sulfate results in decreased expression of PPARGC1A mRNA] (PMID 39151877)
- Quercetin inhibits the reaction [Copper Sulfate results in increased expression of PRDX1 mRNA] (PMID 39151877)
- Quercetin inhibits the reaction [Copper Sulfate results in increased expression of PRDX6 mRNA] (PMID 39151877)
- Quercetin inhibits the reaction [Copper Sulfate results in increased expression of PTGS2 mRNA] (PMID 39151877)
- Quercetin inhibits the reaction [Copper Sulfate results in decreased expression of PYCARD mRNA] (PMID 39151877)
- Quercetin inhibits the reaction [Copper Sulfate results in decreased expression of RAB38 mRNA] (PMID 39151877)
- Quercetin inhibits the reaction [Copper Sulfate results in increased expression of RCAN1 mRNA] (PMID 39151877)
- Quercetin inhibits the reaction [3,4,3',4'-tetrachlorobiphenyl results in increased expression of SELE mRNA] (PMID 19608276)
- Quercetin inhibits the reaction [Copper Sulfate results in increased expression of SELENOS mRNA] (PMID 39151877)
- Quercetin inhibits the reaction [3,4,3',4'-tetrachlorobiphenyl results in increased expression of SELP mRNA] (PMID 19608276)
- Quercetin inhibits the reaction [Copper Sulfate results in increased expression of SESN2 mRNA] (PMID 39151877)
- Quercetin inhibits the reaction [SLC22A2 protein results in increased uptake of Tetraethylammonium] (PMID 19605544)
- Quercetin inhibits the reaction [Copper Sulfate results in decreased expression of SLC25A27 mRNA] (PMID 39151877)
- Quercetin inhibits the reaction [Copper Sulfate results in increased expression of SLC7A11 mRNA] (PMID 39151877)
- Quercetin inhibits the reaction [Copper Sulfate results in increased expression of SLC8B1 mRNA] (PMID 39151877)
- Quercetin affects the reaction [Copper Sulfate results in decreased expression of SOD2 mRNA] (PMID 39151877)
- Quercetin inhibits the reaction [Copper Sulfate results in increased expression of SQSTM1 mRNA] (PMID 39151877)
- Quercetin inhibits the reaction [Copper Sulfate results in increased expression of SRXN1 mRNA] (PMID 39151877)
- Quercetin inhibits the reaction [Copper Sulfate results in decreased expression of STOX1 mRNA] (PMID 39151877)
- Quercetin inhibits the reaction [Copper Sulfate results in decreased expression of TGM2 mRNA] (PMID 39151877)
- Quercetin inhibits the reaction [Copper Sulfate results in decreased expression of TMEM102 mRNA] (PMID 39151877)
- Quercetin affects the reaction [Copper Sulfate affects the expression of TTK mRNA] (PMID 39151877)
- Quercetin affects the reaction [Copper Sulfate results in decreased expression of TXNIP mRNA] (PMID 39151877)
- Quercetin inhibits the reaction [Copper Sulfate results in increased expression of UBC mRNA] (PMID 39151877)
- Quercetin inhibits the reaction [Copper Sulfate results in increased expression of UCP2 mRNA] (PMID 39151877)
- Quercetin inhibits the reaction [3,4,3',4'-tetrachlorobiphenyl results in increased expression of VCAM1 mRNA] (PMID 19608276)
- Quercetin inhibits the reaction [Linoleic Acid results in increased expression of VCAM1 mRNA] (PMID 15051824)

Effects on cell and tissue processes:
- 3-methyladenine inhibits the reaction [Quercetin inhibits the reaction [[Antimycin A co-treated with Deoxyglucose] results in increased apoptotic process]], in Kidney Tubules, Proximal, Cell Line (PMID 25087994)
- benzoylcarbonyl-aspartyl-glutamyl-valyl-aspartyl-fluoromethyl ketone inhibits the reaction [3-methyladenine inhibits the reaction [Quercetin inhibits the reaction [[Antimycin A co-treated with Deoxyglucose] results in increased apoptotic process]]], in Kidney Tubules, Proximal, Cell Line (PMID 25087994)
- Quercetin inhibits the reaction [[Antimycin A co-treated with Deoxyglucose] results in increased apoptotic process], in Kidney Tubules, Proximal, Cell Line (PMID 25087994)
- Quercetin inhibits the reaction [Copper Sulfate results in increased apoptotic process], in Granulosa Cells, Cells, Cultured (PMID 39151877)
- Quercetin inhibits the reaction [[Copper Sulfate affects ATP metabolic process] which results in decreased abundance of Adenosine Triphosphate], in Granulosa Cells, Cells, Cultured (PMID 39151877)
- Quercetin results in increased cGMP biosynthetic process, in Coronary Vessels (PMID 20050852)
- Quercetin inhibits the reaction [Bradykinin results in increased guanylate cyclase activity], in Kidney Tubules, Proximal, Cell Line (PMID 12695417)
- Quercetin inhibits the reaction [Iron results in increased lipid catabolic process], in Stomach (PMID 3613839)
- PRKAA1 protein affects the reaction [Quercetin inhibits the reaction [[Antimycin A co-treated with Deoxyglucose] results in increased negative regulation of mitotic cell cycle]], in Kidney Tubules, Proximal, Cell Line (PMID 25087994)
- Quercetin inhibits the reaction [[Antimycin A co-treated with Deoxyglucose] results in increased negative regulation of mitotic cell cycle], in Kidney Tubules, Proximal, Cell Line (PMID 25087994)
- myricetin inhibits the reaction [Quercetin inhibits the reaction [lipopolysaccharide, Escherichia coli O111 B4 results in increased positive regulation of nitric oxide biosynthetic process]], in Coronary Vessels (PMID 21375526)
- myricetin inhibits the reaction [Quercetin inhibits the reaction [[lipopolysaccharide, Escherichia coli O111 B4 results in increased positive regulation of nitric oxide biosynthetic process] which results in increased abundance of Nitrites]], in Coronary Vessels (PMID 21375526)
- Quercetin inhibits the reaction [lipopolysaccharide, Escherichia coli O111 B4 results in increased positive regulation of nitric oxide biosynthetic process], in Coronary Vessels (PMID 21375526)
- Quercetin inhibits the reaction [[lipopolysaccharide, Escherichia coli O111 B4 results in increased positive regulation of nitric oxide biosynthetic process] which results in increased abundance of Nitrites], in Coronary Vessels (PMID 21375526)
- Quercetin inhibits the reaction [lipopolysaccharide, Escherichia coli O111 B4 inhibits the reaction [15-Hydroxy-11 alpha,9 alpha-(epoxymethano)prosta-5,13-dienoic Acid results in increased positive regulation of vasoconstriction]], in Coronary Vessels (PMID 21375526)
- Quercetin inhibits the reaction [lipopolysaccharide, Escherichia coli O111 B4 inhibits the reaction [Potassium Chloride results in increased positive regulation of vasoconstriction]], in Coronary Vessels (PMID 21375526)
- Quercetin inhibits the reaction [lipopolysaccharide, Escherichia coli O111 B4 inhibits the reaction [TAC1 protein modified form inhibits the reaction [15-Hydroxy-11 alpha,9 alpha-(epoxymethano)prosta-5,13-dienoic Acid results in increased positive regulation of vasoconstriction]]], in Coronary Vessels (PMID 21375526)
- Quercetin inhibits the reaction [Potassium Chloride results in increased positive regulation of vasoconstriction], in Coronary Vessels (PMID 21375526)
- Quercetin inhibits the reaction [TAC1 protein modified form inhibits the reaction [15-Hydroxy-11 alpha,9 alpha-(epoxymethano)prosta-5,13-dienoic Acid results in increased positive regulation of vasoconstriction]], in Coronary Vessels (PMID 21375526)
- Quercetin inhibits the reaction [Cyclosporine results in increased protein modification process], in Kidney Tubules, Proximal, Cell Line (PMID 12695417)
- Quercetin inhibits the reaction [Cyclosporine results in increased superoxide anion generation], in Kidney Tubules, Proximal, Cell Line (PMID 12695417)
- Quercetin inhibits the reaction [15-Hydroxy-11 alpha,9 alpha-(epoxymethano)prosta-5,13-dienoic Acid results in increased vasoconstriction], in Coronary Vessels (PMID 20050852)
- Quercetin inhibits the reaction [EDN1 protein results in increased vasoconstriction], in Coronary Vessels (PMID 20050852)
- Quercetin promotes the reaction [5-(2-ethoxy-5(morpholinylacetyl)phenyl)-1,6-dihydro-1-methyl-3-propyl-7H-pyrazolo(4,3-d)pyrimidin-7-one methanesulphanate monohydrate promotes the reaction [Nitroprusside inhibits the reaction [15-Hydroxy-11 alpha,9 alpha-(epoxymethano)prosta-5,13-dienoic Acid results in increased vasoconstriction]]], in Coronary Vessels (PMID 20050852)
- Quercetin promotes the reaction [Nitroglycerin inhibits the reaction [15-Hydroxy-11 alpha,9 alpha-(epoxymethano)prosta-5,13-dienoic Acid results in increased vasoconstriction]], in Coronary Vessels (PMID 20050852)
- Quercetin promotes the reaction [Nitroprusside inhibits the reaction [15-Hydroxy-11 alpha,9 alpha-(epoxymethano)prosta-5,13-dienoic Acid results in increased vasoconstriction]], in Coronary Vessels (PMID 20050852)
- Quercetin promotes the reaction [Potassium Chloride results in increased vasoconstriction], in Coronary Vessels (PMID 20050852)
